Category: 16p13.3
Organism: Homo sapiens
Source: CancerGeneCensus, chr band

Members (5):
- AXIN1, CREBBP, NTHL1, TRAF7, TSC2